odd iso-branched-chain fatty acid biosynthesis

Organisms with evidence: Methanococcus aeolicus, Saccharomyces cerevisiae, Pseudomonas aeruginosa, Escherichia coli str. K-12 substr. MG1655, Arabidopsis thaliana, Bacillus subtilis, Homo sapiens
Source: MetaCyc
The source copy stores no step order; order and directions below are inferred from shared metabolites.

Identifier: PWY-8174
Pathway class: Branched Fatty Acid Biosynthesis
Expected taxonomic range: Bacteria
Key reactions: 4-methyl-2-oxopentanoate dehydrogenase (acylating)

Steps:
1. L-leucine + 2-oxoglutarate <=> L-glutamate + 4-methyl-2-oxopentanoate (EC 2.6.1.6, 2.6.1.42; BRANCHED-CHAINAMINOTRANSFERLEU-RXN)
   enzyme: L-leucine:2-oxoglutarate aminotransferase [Methanococcus aeolicus], encoded by ilvE (A6UWA0)
   enzyme: L-leucine:2-oxoglutarate aminotransferase [Saccharomyces cerevisiae], encoded by BAT1 (YHR208W)
   enzyme: L-leucine:2-oxoglutarate aminotransferase [Pseudomonas aeruginosa], encoded by ilvE (PA5013)
   enzyme: leucine aminotransferase [Escherichia coli], encoded by tyrB (b4054); cofactors: pyridoxal 5'-phosphate; inhibited by L-tyrosine, 3-methyl-2-oxobutanoate, L-leucine; located in cytosol
   enzyme: L-leucine:2-oxoglutarate aminotransferase [Arabidopsis thaliana], encoded by TAA1 (At1g70560); located in cytoplasm
   enzyme: leucine transaminase [Escherichia coli], encoded by ilvE (b3770); cofactors: pyridoxal 5'-phosphate; located in cytosol
2. 4-methyl-2-oxopentanoate + coenzyme A + NAD+ => isovaleryl-CoA + CO2 + NADH (EC 1.2.1.25; 2KETO-4METHYL-PENTANOATE-DEHYDROG-RXN)
   enzyme: 4-methyl-2-oxopentanoate dehydrogenase [Bacillus subtilis], encoded by bfmBAB (BSU24040) + bfmBAA (BSU24050) + bfmBB (BSU24030) + pdhD (BSU14610)
   enzyme: 4-methyl-2-oxopentanoate dehydrogenase [Homo sapiens], encoded by BCKDHB (P21953) + BCKDHA (P12694) + DBT (P11182) + DLD (P09622)
3. isovaleryl-CoA + a malonyl-[acp] + H+ => a 5-methyl-3-oxohexanoyl-[acp] + coenzyme A + CO2 (EC 2.3.1.300; RXN-21610)
   enzyme: 5-methyl-3-oxohexanoyl-[acp] synthase, gene not recorded
4. a 5-methyl-3-oxohexanoyl-[acp] + NADPH + H+ => a (3R)-3-hydroxy-5-methylhexanoyl-[acp] + NADP+ (EC 1.1.1.100; RXN-21645)
   enzyme: 3-oxoacyl-[acyl-carrier-protein] reductase, gene not recorded
5. a (3R)-3-hydroxy-5-methylhexanoyl-[acp] => a (2E)-5-methylhex-2-enoyl-[acp] + H2O (EC 4.2.1.59; RXN-21646)
   enzyme: beta-hydroxyacyl-[acyl carrier protein] dehydratase, gene not recorded
6. a (2E)-5-methylhex-2-enoyl-[acp] + NADH + H+ => a 5-methylhexanoyl-[acp] + NAD+ (EC 1.3.1.9; RXN-21647)
   enzyme: enoyl-acyl carrier protein reductase (enoyl-[acyl carrier protein] reductase I), gene not recorded
7. a (2E)-5-methylhex-2-enoyl-[acp] + NADPH + H+ => a 5-methylhexanoyl-[acp] + NADP+ (EC 1.3.1.104, 1.3.1.10; RXN-21648)
   enzyme: enoyl-acyl carrier protein reductase III (enoyl-[acyl carrier protein] reductase III), gene not recorded
   follows step 5
8. a 5-methylhexanoyl-[acp] + a malonyl-[acp] + H+ => a 7-methyl-3-oxooctanoyl-[acp] + CO2 + a soluble [acyl-carrier protein] (EC 2.3.1.179; RXN-21649)
   enzyme: beta-ketoacyl-acyl carrier protein synthase II (involved in pimelate synthesis), gene not recorded
   follows step 6
9. a 7-methyl-3-oxooctanoyl-[acp] + NADPH + H+ => a (3R)-3-hydroxy-7-methyloctanoyl-[acp] + NADP+ (EC 1.1.1.100; RXN-21650)
   enzyme: 3-oxoacyl-[acyl-carrier-protein] reductase, gene not recorded
10. a (3R)-3-hydroxy-7-methyloctanoyl-[acp] => a (2E)-7-methyloct-2-enoyl-[acp] + H2O (EC 4.2.1.59; RXN-21651)
   enzyme: beta-hydroxyacyl-[acyl carrier protein] dehydratase, gene not recorded
11. a (2E)-7-methyloct-2-enoyl-[acp] + NADH + H+ => a 7-methyloctanoyl-[acp] + NAD+ (EC 1.3.1.9; RXN-21652)
   enzyme: enoyl-acyl carrier protein reductase (enoyl-[acyl carrier protein] reductase I), gene not recorded
12. a (2E)-7-methyloct-2-enoyl-[acp] + NADPH + H+ => a 7-methyloctanoyl-[acp] + NADP+ (EC 1.3.1.104, 1.3.1.10; RXN-21653)
   enzyme: enoyl-acyl carrier protein reductase III (enoyl-[acyl carrier protein] reductase III), gene not recorded
   follows step 10
13. a 7-methyloctanoyl-[acp] + a malonyl-[acp] + H+ => a 9-methyl-3-oxodecanoyl-[acp] + CO2 + a soluble [acyl-carrier protein] (EC 2.3.1.179; RXN-21654)
   enzyme: beta-ketoacyl-acyl carrier protein synthase II (involved in pimelate synthesis), gene not recorded
   follows step 11
14. a 9-methyl-3-oxodecanoyl-[acp] + NADPH + H+ => a (3R)-3-hydroxy-9-methyldecanoyl-[acp] + NADP+ (EC 1.1.1.100; RXN-21655)
   enzyme: 3-oxoacyl-[acyl-carrier-protein] reductase, gene not recorded
15. a (3R)-3-hydroxy-9-methyldecanoyl-[acp] => a (2E)-9-methyldec-2-enoyl-[acp] + H2O (EC 4.2.1.59; RXN-21656)
   enzyme: beta-hydroxyacyl-[acyl carrier protein] dehydratase, gene not recorded
16. a (2E)-9-methyldec-2-enoyl-[acp] + NADH + H+ => a 9-methyldecanoyl-[acyl-carrier protein] + NAD+ (EC 1.3.1.9; RXN-21657)
   enzyme: enoyl-acyl carrier protein reductase (enoyl-[acyl carrier protein] reductase I), gene not recorded
17. a (2E)-9-methyldec-2-enoyl-[acp] + NADPH + H+ => a 9-methyldecanoyl-[acyl-carrier protein] + NADP+ (EC 1.3.1.104, 1.3.1.10; RXN-21658)
   enzyme: enoyl-acyl carrier protein reductase III (enoyl-[acyl carrier protein] reductase III), gene not recorded
   follows step 15
18. a 9-methyldecanoyl-[acyl-carrier protein] + a malonyl-[acp] + H+ => a 11-methyl-3-oxododecanoyl-[acp] + CO2 + a soluble [acyl-carrier protein] (EC 2.3.1.179; RXN-21659)
   enzyme: beta-ketoacyl-acyl carrier protein synthase II (involved in pimelate synthesis), gene not recorded
   follows step 16
19. a 11-methyl-3-oxododecanoyl-[acp] + NADPH + H+ => a (3R)-3-hydroxy-11-methyldodecanoyl-[acp] + NADP+ (EC 1.1.1.100; RXN-21660)
   enzyme: 3-oxoacyl-[acyl-carrier-protein] reductase, gene not recorded
20. a (3R)-3-hydroxy-11-methyldodecanoyl-[acp] => a (2E)-11-methyldodec-2-enoyl-[acp] + H2O (EC 4.2.1.59; RXN-21661)
   enzyme: beta-hydroxyacyl-[acyl carrier protein] dehydratase, gene not recorded
21. a (2E)-11-methyldodec-2-enoyl-[acp] + NADH + H+ => an 11-methyldodecanoyl-[acp] + NAD+ (EC 1.3.1.9; RXN-21662)
   enzyme: enoyl-acyl carrier protein reductase (enoyl-[acyl carrier protein] reductase I), gene not recorded
22. a (2E)-11-methyldodec-2-enoyl-[acp] + NADPH + H+ => an 11-methyldodecanoyl-[acp] + NADP+ (EC 1.3.1.104, 1.3.1.10; RXN-21663)
   enzyme: enoyl-acyl carrier protein reductase III (enoyl-[acyl carrier protein] reductase III), gene not recorded
   follows step 20
23. an 11-methyldodecanoyl-[acp] + a malonyl-[acp] + H+ => a 13-methyl-3-oxotetradecanoyl-[acp] + CO2 + a soluble [acyl-carrier protein] (EC 2.3.1.179; RXN-21664)
   enzyme: beta-ketoacyl-acyl carrier protein synthase II (involved in pimelate synthesis), gene not recorded
   follows step 21
24. a 13-methyl-3-oxotetradecanoyl-[acp] + NADPH + H+ => a (3R)-3-hydroxy-13-methyltetradecanoyl-[acp] + NADP+ (EC 1.1.1.100; RXN-21665)
   enzyme: 3-oxoacyl-[acyl-carrier-protein] reductase, gene not recorded
25. a (3R)-3-hydroxy-13-methyltetradecanoyl-[acp] => a (2E)-13-methyltetradec-2-enoyl-[acp] + H2O (EC 4.2.1.59; RXN-21666)
   enzyme: beta-hydroxyacyl-[acyl carrier protein] dehydratase, gene not recorded
26. a (2E)-13-methyltetradec-2-enoyl-[acp] + NADH + H+ => a 13-methyltetradecanoyl-[acp] + NAD+ (EC 1.3.1.9; RXN-21667)
   enzyme: enoyl-acyl carrier protein reductase (enoyl-[acyl carrier protein] reductase I), gene not recorded
27. a (2E)-13-methyltetradec-2-enoyl-[acp] + NADPH + H+ => a 13-methyltetradecanoyl-[acp] + NADP+ (EC 1.3.1.104, 1.3.1.10, 1.3.1.39; RXN-21668)
   enzyme: enoyl-acyl carrier protein reductase III (enoyl-[acyl carrier protein] reductase III), gene not recorded
   follows step 25
28. a 13-methyltetradecanoyl-[acp] + a malonyl-[acp] + H+ => a 15-methyl-3-oxohexadecanoyl-[acp] + CO2 + a soluble [acyl-carrier protein] (EC 2.3.1.179; RXN-21669)
   enzyme: beta-ketoacyl-acyl carrier protein synthase II (involved in pimelate synthesis), gene not recorded
   follows step 26
29. a 15-methyl-3-oxohexadecanoyl-[acp] + NADPH + H+ => a (3R)-3-hydroxy-15-methylhexadecanoyl-[acp] + NADP+ (EC 1.1.1.100; RXN-21670)
   enzyme: 3-oxoacyl-[acyl-carrier-protein] reductase, gene not recorded
30. a (3R)-3-hydroxy-15-methylhexadecanoyl-[acp] => a (2E)-15-methylhexadec-2-enoyl-[acp] + H2O (EC 4.2.1.59; RXN-21671)
   enzyme: beta-hydroxyacyl-[acyl carrier protein] dehydratase, gene not recorded
31. a (2E)-15-methylhexadec-2-enoyl-[acp] + NADH + H+ => a 15-methylhexadecanoyl-[acp] + NAD+ (EC 1.3.1.9; RXN-21672)
   enzyme: enoyl-acyl carrier protein reductase (enoyl-[acyl carrier protein] reductase I), gene not recorded
32. a (2E)-15-methylhexadec-2-enoyl-[acp] + NADPH + H+ => a 15-methylhexadecanoyl-[acp] + NADP+ (EC 1.3.1.104, 1.3.1.10; RXN-21673)
   enzyme: enoyl-acyl carrier protein reductase III (enoyl-[acyl carrier protein] reductase III), gene not recorded
   follows step 30
33. a 15-methylhexadecanoyl-[acp] + H2O => 15-methyl-palmitate + a soluble [acyl-carrier protein] + H+ (EC 3.1.2.14; RXN-21675)
   no enzyme is linked to this step in the database
   follows step 31
34. a 13-methyltetradecanoyl-[acp] + H2O => 13-methyltetradecanoate + a soluble [acyl-carrier protein] + H+ (EC 3.1.2.14; RXN-21715)
   no enzyme is linked to this step in the database
   follows step 26, 27

Genes (12): ilvE, BAT1, tyrB, TAA1, bfmBAB, bfmBAA, bfmBB, pdhD, BCKDHB, BCKDHA, DBT, DLD
